MNXR145634: glycogen phosphorylase

Reaction: maltopentaose (MNXM1092277) + phosphate (MNXM9) = alpha-maltotetraose (MNXM1104617) + D-glucopyranose 1-phosphate (MNXM1364212)
Mass and charge balanced.
Compounds:
- maltopentaose (MNXM1092277; chebi:62006), C30H52O26, charge 0, SMILES O=C[C@H](O)[C@@H](O)[C@H](O[C@H]1O[C@H](CO)[C@@H](O[C@H]2O[C@H](CO)[C@@H](O[C@H]3O[C@H](CO)[C@@H](O[C@H]4O[C@H](CO)[C@@H](O)[C@H](O)[C@H]4O)[C@H](O)[C@H]3O)[C@H](O)[C@H]2O)[C@H](O)[C@H]1O)[C@H](O)CO
- phosphate (MNXM9; chebi:43474), HO4P, charge -2, SMILES [H]OP(=O)([O-])[O-]
- alpha-maltotetraose (MNXM1104617; chebi:61988), C24H42O21, charge 0, SMILES OC[C@H]1O[C@H](O[C@H]2[C@H](O)[C@@H](O)[C@@H](O[C@H]3[C@H](O)[C@@H](O)[C@@H](O[C@H]4[C@H](O)[C@@H](O)[C@@H](O)O[C@@H]4CO)O[C@@H]3CO)O[C@@H]2CO)[C@H](O)[C@@H](O)[C@@H]1O
- D-glucopyranose 1-phosphate (MNXM1364212; chebi:57629), C6H11O9P, charge -2, SMILES O=P([O-])([O-])OC1O[C@H](CO)[C@@H](O)[C@H](O)[C@H]1O
EC numbers: 2.4.1.1 (glycogen phosphorylase)

The same reaction in each source database:
- SABIO-RK 10119: Phosphate + Maltopentaose = Maltotetraose + Glucose 1-phosphate
